# deoxyguanosine kinase
KEGG ortholog K15518
Symbol: dgk
EC: 2.7.1.113

Reactions catalysed
* ATP + Deoxyguanosine <=> ADP + dGMP (R01967)

Pathways
* Purine metabolism (map00230)
* Metabolic pathways (map01100)
* Nucleotide metabolism (map01232)

Functional classification
* Enzymes > 2. Transferases > 2.7  Transferring phosphorus-containing groups > 2.7.1  Phosphotransferases with an alcohol group as acceptor > 2.7.1.113  deoxyguanosine kinase

Genes in model organisms
* Bacillus subtilis subsp. subtilis 168: dgk

Cross-references
* COG: COG1428
* GO: 0004138

References
* Andersen RB and Neuhard J. Deoxynucleoside kinases encoded by the yaaG and yaaF genes of Bacillus subtilis. Substrate specificity and kinetic analysis of deoxyguanosine kinase with UTP as the preferred phosphate donor. J Biol Chem 276:5518-24 (2001) doi:10.1074/jbc.M007918200
